PRP46 (SGD:S000006072)
GO-CAM causal activity model. Organism: Saccharomyces cerevisiae S288C.

Annotated activities:
- PRP46 has no recorded molecular function [no data found: GO_REF:0000015]
- PRP46 acts in mRNA splicing, via spliceosome [mutant phenotype: PMID 12554883]
Other statements:
- PRP46 (part of Prp19 complex) [physical interaction: PMID 12088152]
- PRP46 (part of spliceosomal complex) [direct assay: PMID 11884590]